A KEGG ortholog group

Reactions catalysed
- 2-Oxoglutaryl-CoA + H2O <=> 2-Oxoglutarate + CoA (R10210)

Pathways
- Furfural degradation (map00365)
- Metabolic pathways (map01100)
- Microbial metabolism in diverse environments (map01120)

This ortholog is 2-oxoglutaroyl-CoA hydrolase.
KEGG ortholog K16880
Symbol: hmfE

References
- Koopman F et al. Identification and characterization of the furfural and 5-(hydroxymethyl)furfural degradation pathways of Cupriavidus basilensis HMF14. Proc Natl Acad Sci U S A 107:4919-24 (2010) doi:10.1073/pnas.0913039107
